N-palmitoylsphingosine
organism not stated, Comparative Toxicogenomics Database, MeSH C097760

Interactions in context:
- FASLG protein results in increased abundance of N-palmitoylsphingosine (PMID 20061541)
